Oxidative Phosphorylation in Escherichia coli C
Subsystem of iEC1344_C, a genome-scale metabolic model of Escherichia coli C. It holds 54 reactions and 99 genes.
The model file names no subsystems; reactions are grouped by the subsystem or pathway that their identifiers have in BiGG, VMH, KEGG or MetaCyc, so a group may be only a fragment of its pathway.

1. ATP synthase (four protons for one ATP) (periplasm) (ATPS4rpp), EC 3.6.3.14
   ADP [cytosol] + 4 H+ [periplasm] + Phosphate [cytosol] <=> ATP [cytosol] + H2O [cytosol] + 3 H+ [cytosol]
   Genes: ((AtpF [locus_772] and AtpE [locus_771] and AtpB [locus_770]) and (AtpC [locus_777] and AtpD [locus_776] and AtpG [locus_775] and AtpA [locus_774] and AtpH [locus_773]) and AtpI [locus_769]) or ((AtpF [locus_772] and AtpE [locus_771] and AtpB [locus_770]) and (AtpC [locus_777] and AtpD [locus_776] and AtpG [locus_775] and AtpA [locus_774] and AtpH [locus_773]))
   MetaNetX MNXR96136

2. Gamma-butyrobetainyl-CoA: carnitine CoA transferase (CRNBTCT), EC 2.8.3.21
   Gamma-butyrobetainyl-CoA + L-Carnitine <=> L-Carnitinyl-CoA + Gamma-butyrobetaine  (cytosol)
   Genes: CaiB [locus_593]
   Rhea 28420, 28418; KEGG R10644; MetaNetX MNXR96894

3. Carnitine-CoA racemase (CRNCAR), EC 5.1.1
   L-Carnitinyl-CoA <=> D-carnitinyl-CoA  (cytosol)
   Genes: CaiD [locus_591]
   Rhea 30541, 30542; MetaNetX MNXR96896

4. Crotonobetainyl-CoA: carnitine CoA transferase (CRNCBCT), EC 2.8.3.21
   L-Carnitine + Crotonobetainyl-CoA <=> L-Carnitinyl-CoA + Crotonobetaine  (cytosol)
   Genes: CaiB [locus_593]
   Rhea 28527, 28529; KEGG R10643; MetaNetX MNXR96899

5. Carnityl-CoA dehydratse (CRNCDH), EC 4.2.1.149
   L-Carnitinyl-CoA <=> Crotonobetainyl-CoA + H2O  (cytosol)
   Genes: CaiD [locus_591]
   Rhea 28339, 28341; KEGG R10675; MetaNetX MNXR96900

6. Crotonobetaine-CoA Ligase (CTBTCAL2)
   ATP + CoA + Crotonobetaine => ADP + Crotonobetainyl-CoA + Phosphate  (cytosol)
   Genes: CaiC [locus_592]
   Rhea 30081, 30079; MetaNetX MNXR96937

7. Carnitine-CoA Ligase (CRNCAL2)
   ATP + CoA + L-Carnitine => ADP + L-Carnitinyl-CoA + Phosphate  (cytosol)
   Genes: CaiC [locus_592]
   MetaNetX MNXR96895

8. D-Carnitine-CoA Ligase (CRNDCAL2)
   ATP + CoA + D-Carnitine => ADP + D-carnitinyl-CoA + Phosphate  (cytosol)
   Genes: CaiC [locus_592]
   Rhea 30544, 30543; MetaNetX MNXR96901

9. Cytochrome oxidase bd (ubiquinol-8: 2 protons) (periplasm) (CYTBDpp)
   2 H+ [cytosol] + 0.5 O2 [cytosol] + Ubiquinol-8 [cytosol] => H2O [cytosol] + 2 H+ [periplasm] + Ubiquinone-8 [cytosol]
   Genes: (AppC [locus_324] and AppB [locus_325]) or (CydA [locus_36] and CydB [locus_37])
   MetaNetX MNXR97031

10. Cytochrome oxidase bo3 (ubiquinol-8: 4 protons) (periplasm) (CYTBO3_4pp)
   4 H+ [cytosol] + 0.5 O2 [cytosol] + Ubiquinol-8 [cytosol] => H2O [cytosol] + 4 H+ [periplasm] + Ubiquinone-8 [cytosol]
   Genes: CyoD [locus_2251] and CyoC [locus_2252] and CyoB [locus_2253] and CyoA [locus_2254]
   MetaNetX MNXR97036

11. Formate dehydrogenase (quinone-8) (periplasm) (FDH4pp)
   Formate [periplasm] + 2 H+ [cytosol] + Ubiquinone-8 [cytosol] => CO2 [periplasm] + H+ [periplasm] + Ubiquinol-8 [cytosol]
   Genes: (FdoI [locus_2019] and FdoH [locus_2020] and FdoG [locus_2022]) or (FdnG [locus_3757] and FdnH [locus_3759] and FdnI [locus_3760])
   Rhea 29077, 29075; MetaNetX MNXR99478

12. Glycerol-3-phosphate dehydrogenase (ubiquinone-8) (G3PD5)
   Glycerol 3-phosphate + Ubiquinone-8 => Dihydroxyacetone phosphate + Ubiquinol-8  (cytosol)
   Genes: (GlpA [locus_1386] and GlpB [locus_1385] and GlpC [locus_1384]) or GlpD [locus_2373]
   Rhea 28753, 28752; MetaNetX MNXR99880

13. Glucose dehydrogenase (ubiquinone-8 as acceptor) (periplasm) (GLCDpp)
   D-Glucose [periplasm] + H2O [periplasm] + Ubiquinone-8 [cytosol] => D-Gluconate [periplasm] + H+ [periplasm] + Ubiquinol-8 [cytosol]
   Genes: Gcd [locus_678] or YliI [locus_149]
   MetaNetX MNXR100177

14. Hydrogenase (ubiquinone-8: 2 protons) (periplasm) (HYD1pp)
   Hydrogen [cytosol] + 2 H+ [cytosol] + Ubiquinone-8 [cytosol] => 2 H+ [periplasm] + Ubiquinol-8 [cytosol]
   Genes: (HyaA [locus_318] and HyaB [locus_319] and HyaC [locus_320]) or (HybC [locus_991] and HybB [locus_992] and HybA [locus_993] and HybO [locus_994]) or (HycG [locus_3154] and HycF [locus_3153] and HycE [locus_3152] and HycD [locus_3151] and HycC [locus_3150] and HycB [locus_3149])
   Rhea 29062, 29061; MetaNetX MNXR100753

15. L-Lactate dehydrogenase (ubiquinone) (L_LACD2_copy1), EC 1.1.2.3
   L-Lactate + Ubiquinone-8 => Pyruvate + Ubiquinol-8  (cytosol)
   Genes: LldD [locus_930] or (YkgE [locus_3090] and YkgF [locus_3089] and YkgG [locus_3088])
   MetaNetX MNXR101273

16. Pyruvate oxidase (POX)
   H2O + Pyruvate + Ubiquinone-8 => Acetate + CO2 + Ubiquinol-8  (cytosol)
   Genes: PoxB [locus_215]
   Rhea 29168, 29170; MetaNetX MNXR103067

17. D-lactate dehydrogenase (LDH_D2)
   D-Lactate + Ubiquinone-8 => Pyruvate + Ubiquinol-8  (cytosol)
   Genes: Dld [locus_3866]
   Rhea 29081, 29080; MetaNetX MNXR101039

18. NADH dehydrogenase (ubiquinone-8 & 3 protons) (periplasm) (NADH16pp), EC 1.6.5.3
   4 H+ [cytosol] + NADH [cytosol] + Ubiquinone-8 [cytosol] => 3 H+ [periplasm] + NAD+ [cytosol] + Ubiquinol-8 [cytosol]
   Genes: NuoN [locus_1351] and NuoM [locus_1350] and NuoL [locus_1349] and NuoK [locus_1348] and NuoJ [locus_1347] and NuoI [locus_1346] and NuoH [locus_1345] and NuoG [locus_1344] and NuoF [locus_1343] and NuoE [locus_1342] and NuoC [locus_1341] and NuoB [locus_1339] and NuoA [locus_1338]
   MetaNetX MNXR101864

19. NADH dehydrogenase (ubiquinone-8 ) (NADH5)
   H+ + NADH + Ubiquinone-8 => NAD+ + Ubiquinol-8  (cytosol)
   Genes: Ndh [locus_1196]
   Rhea 29109, 29107; MetaNetX MNXR101872

20. NADPH Quinone Reductase (Ubiquinone-8) (NADPHQR2)
   H+ + NADPH + Ubiquinone-8 => NADP+ + Ubiquinol-8  (cytosol)
   Genes: MdaB [locus_1021]
   Rhea 29114, 29112; MetaNetX MNXR101891

21. NAD transhydrogenase (NADTRHD), EC 1.6.1.3, 1.6.1.2, 1.6.1.1
   NAD+ + NADPH => NADH + NADP+  (cytosol)
   Genes: SthA [locus_2097] or (PntB [locus_1887] and PntA [locus_1888])
   Rhea 11692, 11695; KEGG R00112; MetaNetX MNXR101898

22. Nitrate reductase (Ubiquinol-8) (periplasm) (NO3R1pp)
   2 H+ [cytosol] + Nitrate [cytosol] + Ubiquinol-8 [cytosol] => H2O [cytosol] + 2 H+ [periplasm] + Nitrite [cytosol] + Ubiquinone-8 [cytosol]
   Genes: (NarV [locus_3749] and NarW [locus_3750] and NarY [locus_3751] and NarZ [locus_3752]) or (NarG [locus_3547] and NarH [locus_3546] and NarJ [locus_3545] and NarI [locus_3544])
   Rhea 29149, 29148; MetaNetX MNXR101986

23. Nitrite Reductase (NADH) (NTRIR2x), EC 1.7.1.4, 1.7.1.15
   5 H+ + 3 NADH + Nitrite => 2 H2O + 3 NAD+ + Ammonium  (cytosol)
   Genes: NirB [locus_3951] and NirD [locus_3952]
   Rhea 24629, 24628; KEGG R00787; MetaNetX MNXR102062

24. Quinol monooxygenase (Ubiquinol-8) (QMO2)
   2 O2 + Ubiquinol-8 => 2 H+ + 2 Superoxide anion + Ubiquinone-8  (cytosol)
   Genes: YgiN [locus_1022]
   Rhea 29176, 29178; MetaNetX MNXR103392

25. Succinate dehydrogenase (irreversible) (SUCDi)
   Ubiquinone-8 + Succinate => Fumarate + Ubiquinol-8  (cytosol)
   Genes: SdhC [locus_23] and SdhD [locus_24] and SdhA [locus_25] and SdhB [locus_26]
   Rhea 29190, 29189; MetaNetX MNXR99641

26. NAD(P) transhydrogenase (periplasm) (THD2pp), EC 1.6.1.1
   2 H+ [periplasm] + NADH [cytosol] + NADP+ [cytosol] => 2 H+ [cytosol] + NAD+ [cytosol] + NADPH [cytosol]
   Genes: PntB [locus_1887] and PntA [locus_1888]
   MetaNetX MNXR104805

27. Thioredoxin reductase (NADPH) (TRDR), EC 1.8.1.9, 1.6.4.5
   H+ + NADPH + Oxidized thioredoxin => NADP+ + Reduced thioredoxin  (cytosol)
   Genes: (TrxA [locus_2768] and TrxB [locus_231]) or (TrxB [locus_231] and TrxC [locus_4113])
   KEGG R02016; MetaNetX MNXR104766

28. Polyphosphate kinase (PPK2)
   ATP + Diphosphate <=> ADP + Inorganic triphosphate  (cytosol)
   Genes: Ppk [locus_1424]

29. Polyphosphate kinase (PPK)
   ATP + Phosphate <=> ADP + Diphosphate  (cytosol)
   Genes: Ppk [locus_1424]

30. L-Lactate dehydrogenase (ubiquinone) (L_LACD2_copy2), EC 1.1.2.3
   L-Lactate + Ubiquinone-8 => Pyruvate + Ubiquinol-8  (cytosol)
   Genes: LldD [locus_930]
   MetaNetX MNXR101273

31. Cytochrome oxidase bd (menaquinol-8: 2 protons) (periplasm) (CYTBD2pp)
   2 H+ [cytosol] + Menaquinol 8 [cytosol] + 0.5 O2 [cytosol] => H2O [cytosol] + 2 H+ [periplasm] + Menaquinone 8 [cytosol]
   Genes: AppC [locus_324] and AppB [locus_325]
   MetaNetX MNXR97032

32. Formate Dehydrogenase (menaquinone-8) (periplasm) (FDH5pp)
   Formate [periplasm] + 2 H+ [cytosol] + Menaquinone 8 [cytosol] => CO2 [periplasm] + H+ [periplasm] + Menaquinol 8 [cytosol]
   Genes: (FdnG [locus_3757] and FdnH [locus_3759] and FdnI [locus_3760]) or (FdoI [locus_2019] and FdoH [locus_2020] and FdoG [locus_2022])
   MetaNetX MNXR99480

33. Dimethyl sulfoxide reductase (Menaquinol 8) (DMSOR1)
   Dimethyl sulfoxide + Menaquinol 8 => Dimethyl sulfide + H2O + Menaquinone 8  (cytosol)
   Genes: (YnfE [locus_1872] and YnfF [locus_1873] and YnfG [locus_1874] and YnfH [locus_1875]) or (DmsA [locus_238] and DmsB [locus_239] and DmsC [locus_240])
   Rhea 29206, 29203; MetaNetX MNXR97529

34. Glycerol-3-phosphate dehydrogenase (menaquinone-8) (G3PD6)
   Glycerol 3-phosphate + Menaquinone 8 => Dihydroxyacetone phosphate + Menaquinol 8  (cytosol)
   Genes: GlpA [locus_1386] and GlpB [locus_1385] and GlpC [locus_1384]
   Rhea 29223, 29226; MetaNetX MNXR99881

35. Dimethyl sulfoxide reductase (Menaquinol 8) (periplasm) (DMSOR1pp)
   Dimethyl sulfoxide [periplasm] + Menaquinol 8 [cytosol] => Dimethyl sulfide [periplasm] + H2O [periplasm] + Menaquinone 8 [cytosol]
   Genes: TorZ [locus_2508] and TorY [locus_2509]
   MetaNetX MNXR97530

36. Hydrogenase (menaquinone8: 2 protons) (periplasm) (HYD2pp)
   Hydrogen [cytosol] + 2 H+ [cytosol] + Menaquinone 8 [cytosol] => 2 H+ [periplasm] + Menaquinol 8 [cytosol]
   Genes: (HyaA [locus_318] and HyaB [locus_319] and HyaC [locus_320]) or (HybC [locus_991] and HybB [locus_992] and HybA [locus_993] and HybO [locus_994])
   Rhea 29052, 29051; MetaNetX MNXR100754

37. Nitrate reductase (Menaquinol-8) (periplasm) (NO3R2pp)
   2 H+ [cytosol] + Menaquinol 8 [cytosol] + Nitrate [cytosol] => H2O [cytosol] + 2 H+ [periplasm] + Menaquinone 8 [cytosol] + Nitrite [cytosol]
   Genes: (NarV [locus_3749] and NarW [locus_3750] and NarY [locus_3751] and NarZ [locus_3752]) or (NarG [locus_3547] and NarH [locus_3546] and NarJ [locus_3545] and NarI [locus_3544])
   Rhea 29141, 29142; MetaNetX MNXR101988

38. L-Lactate dehydrogenase (menaquinone) (L_LACD3_copy1), EC 1.1.2.3
   L-Lactate + Menaquinone 8 => Menaquinol 8 + Pyruvate  (cytosol)
   Genes: LldD [locus_930] or (YkgE [locus_3090] and YkgF [locus_3089] and YkgG [locus_3088])
   MetaNetX MNXR101275

39. Quinol monooxygenase (menaquinol 8) (QMO3)
   Menaquinol 8 + 2 O2 => 2 H+ + Menaquinone 8 + 2 Superoxide anion  (cytosol)
   Genes: YgiN [locus_1022]
   Rhea 29186, 29184; MetaNetX MNXR103393

40. NADH dehydrogenase (menaquinone-8 & 0 protons) (NADH10)
   H+ + Menaquinone 8 + NADH => Menaquinol 8 + NAD+  (cytosol)
   Genes: Ndh [locus_1196]
   Rhea 29243, 29246; MetaNetX MNXR101863

41. Trimethylamine N-oxide reductase (menaquinol 8) (TMAOR1)
   H+ + Menaquinol 8 + Trimethylamine N-oxide => H2O + Menaquinone 8 + Trimethylamine  (cytosol)
   Genes: (DmsA [locus_238] and DmsB [locus_239] and DmsC [locus_240]) or (YnfE [locus_1872] and YnfF [locus_1873] and YnfG [locus_1874] and YnfH [locus_1875])
   Rhea 29281, 29282; MetaNetX MNXR104878

42. NADH dehydrogenase (menaquinone-8 & 3 protons) (periplasm) (NADH17pp), EC 1.6.5.3
   4 H+ [cytosol] + Menaquinone 8 [cytosol] + NADH [cytosol] => 3 H+ [periplasm] + Menaquinol 8 [cytosol] + NAD+ [cytosol]
   Genes: NuoN [locus_1351] and NuoM [locus_1350] and NuoL [locus_1349] and NuoK [locus_1348] and NuoJ [locus_1347] and NuoI [locus_1346] and NuoH [locus_1345] and NuoG [locus_1344] and NuoF [locus_1343] and NuoE [locus_1342] and NuoC [locus_1341] and NuoB [locus_1339] and NuoA [locus_1338]
   MetaNetX MNXR101865

43. Trimethylamine N-oxide reductase (menaquinol 8) (periplasm) (TMAOR1pp)
   H+ [periplasm] + Menaquinol 8 [cytosol] + Trimethylamine N-oxide [periplasm] => H2O [periplasm] + Menaquinone 8 [cytosol] + Trimethylamine [periplasm]
   Genes: (TorC [locus_341] and TorA [locus_342]) or (TorZ [locus_2508] and TorY [locus_2509])
   MetaNetX MNXR104879

44. NADPH Quinone Reductase (Menaquinone-8) (NADPHQR3)
   H+ + Menaquinone 8 + NADPH => Menaquinol 8 + NADP+  (cytosol)
   Genes: MdaB [locus_1021]
   Rhea 29116, 29115; MetaNetX MNXR101892

45. L-Lactate dehydrogenase (menaquinone) (L_LACD3_copy2), EC 1.1.2.3
   L-Lactate + Menaquinone 8 => Menaquinol 8 + Pyruvate  (cytosol)
   Genes: LldD [locus_930]
   MetaNetX MNXR101275

46. Dimethyl sulfoxide reductase (Demethylmenaquinol 8) (DMSOR2)
   2-Demethylmenaquinol 8 + Dimethyl sulfoxide => 2-Demethylmenaquinone 8 + Dimethyl sulfide + H2O  (cytosol)
   Genes: DmsA [locus_238] and DmsB [locus_239] and DmsC [locus_240]
   Rhea 30589, 30587; MetaNetX MNXR97531

47. Glycerol-3-phosphate dehydrogenase (demethylmenaquinone-8) (G3PD7), EC 1.1.99.5
   2-Demethylmenaquinone 8 + Glycerol 3-phosphate => 2-Demethylmenaquinol 8 + Dihydroxyacetone phosphate  (cytosol)
   Genes: GlpA [locus_1386] and GlpB [locus_1385] and GlpC [locus_1384]
   MetaNetX MNXR99882

48. Dimethyl sulfoxide reductase (Demethylmenaquinol 8) (periplasm) (DMSOR2pp)
   2-Demethylmenaquinol 8 [cytosol] + Dimethyl sulfoxide [periplasm] => 2-Demethylmenaquinone 8 [cytosol] + Dimethyl sulfide [periplasm] + H2O [periplasm]
   Genes: TorZ [locus_2508] and TorY [locus_2509]
   MetaNetX MNXR97532

49. Hydrogenase (Demethylmenaquinone-8: 2 protons) (periplasm) (HYD3pp), EC 1.18.99.1
   2-Demethylmenaquinone 8 [cytosol] + Hydrogen [cytosol] + 2 H+ [cytosol] => 2-Demethylmenaquinol 8 [cytosol] + 2 H+ [periplasm]
   Genes: (HyaA [locus_318] and HyaB [locus_319] and HyaC [locus_320]) or (HybC [locus_991] and HybB [locus_992] and HybA [locus_993] and HybO [locus_994])
   MetaNetX MNXR100755

50. Trimethylamine N-oxide reductase (demethylmenaquinol 8) (TMAOR2)
   2-Demethylmenaquinol 8 + H+ + Trimethylamine N-oxide => 2-Demethylmenaquinone 8 + H2O + Trimethylamine  (cytosol)
   Genes: DmsA [locus_238] and DmsB [locus_239] and DmsC [locus_240]
   Rhea 30583, 30586; MetaNetX MNXR104880

51. NADH dehydrogenase (demethylmenaquinone-8 & 3 protons) (periplasm) (NADH18pp), EC 1.6.5.3
   2-Demethylmenaquinone 8 [cytosol] + 4 H+ [cytosol] + NADH [cytosol] => 2-Demethylmenaquinol 8 [cytosol] + 3 H+ [periplasm] + NAD+ [cytosol]
   Genes: NuoN [locus_1351] and NuoM [locus_1350] and NuoL [locus_1349] and NuoK [locus_1348] and NuoJ [locus_1347] and NuoI [locus_1346] and NuoH [locus_1345] and NuoG [locus_1344] and NuoF [locus_1343] and NuoE [locus_1342] and NuoC [locus_1341] and NuoB [locus_1339] and NuoA [locus_1338]
   MetaNetX MNXR101866

52. Trimethylamine N-oxide reductase (demethylmenaquinol 8) (periplasm) (TMAOR2pp)
   2-Demethylmenaquinol 8 [cytosol] + H+ [periplasm] + Trimethylamine N-oxide [periplasm] => 2-Demethylmenaquinone 8 [cytosol] + H2O [periplasm] + Trimethylamine [periplasm]
   Genes: (TorC [locus_341] and TorA [locus_342]) or (TorZ [locus_2508] and TorY [locus_2509])
   MetaNetX MNXR104881

53. NADH dehydrogenase (demethylmenaquinone-8 & 0 protons) (NADH9)
   2-Demethylmenaquinone 8 + H+ + NADH => 2-Demethylmenaquinol 8 + NAD+  (cytosol)
   Genes: Ndh [locus_1196]
   Rhea 30509, 30510; MetaNetX MNXR101876

54. NADPH Quinone Reductase (2-Demethylmenaquinone-8) (NADPHQR4)
   2-Demethylmenaquinone 8 + H+ + NADPH => 2-Demethylmenaquinol 8 + NADP+  (cytosol)
   Genes: MdaB [locus_1021]
   Rhea 30511, 30513; MetaNetX MNXR101893